(S)-oxalosuccinate (cpd38982) in ModelSEED biochemistry

formula C6H3O7, charge -3; SMILES O=C([O-])C[C@H](C(=O)[O-])C(=O)C(=O)[O-]; InChIKey UFSCUAXLTRFIDC-REOHCLBHSA-K

Synonyms: (2S)-1-oxopropane-1,2,3-tricarboxylate

ChEBI 153066

Formed in:
- ATP + 2-Oxoglutarate + H2CO3 <=> ADP + Phosphate + H+ + (S)-oxalosuccinate (rxn49348)
- NADP + D-threo-Isocitric acid <=> NADPH + H+ + (S)-oxalosuccinate (rxn49691)
Consumed in:
- H+ + (S)-oxalosuccinate => CO2 + 2-Oxoglutarate (rxn49278)